DKC1 (dyskerin pseudouridine synthase 1)
Homo sapiens, PhosphoSitePlus regulatory sites

Protein type: EC 5.4.99.-; Isomerase; Lyase; Nucleolus; RNA processing; RNA-binding
UniProt: O60832

Modified sites with a known effect (3):
- K39 sumoylation: HAEEFLIkPESKVAK | function: protein stabilization; enzymatic activity, induced | PMID 23660516
- K43 sumoylation: FLIKPESkVAKLDTS | function: protein stabilization | PMID 23660516
- K467 sumoylation: PAAPQLIkKEKKKSK | function: intracellular localization | protein binding: NOLA1 (induced) | note: disrupts subnuclear localization | PMID 33526451
